Candidate Homo sapiens genes, from OCR of the figure and alias matching: CD4, TH, BCR, APC, VHL, XBP1

Caption: HIF-1α-Mediated Immune Regulation in cGVHD. This schematic delineates key immune pathways modulated by HIF-1α: T cells drive pathology via cytotoxic effects (CD8+-mediated thymic epithelial damage), cytokine secretion (Th17/Treg imbalance), and immune regulation (impaired Treg suppression via IL-10/TGF-β). B cells contribute through autoreactive activation (BCR/TLR signaling), antibody/proinflammatory cytokine secretion (e.g., anti-PDGFR antibodies), and regulatory dysfunction (Breg-derived IL-10 deficiency). Macrophages promote fibrosis via profibrotic polarization (TGF-β secretion), metabolic reprogramming, and amplified inflammation (M1/M2 imbalance). Dendritic cells facilitate antigen presentation (host antigen-driven T cell activation), impaired tolerance (reduced Treg induction), and migratory defects (HIF-1α/CCR7 axis). NK cells regulate disease through cytotoxic activity (granzyme/perforin), quantitative/functional alterations, and subset-specific modulation (NKreg-like suppression vs. CD74+-mediated inflammation). Central to these pathways, HIF-1α orchestrates metabolic reprogramming (glycolysis induction via PKM2/LDHA), epigenetic regulation (VHL/PHD axis), and cytokine signaling, thereby integrating immune dysregulation in cGVHD pathogenesis
Paper: Targeting hypoxia-inducible factor 1α in chronic graft-versus-host disease to enhance graft-versus-leukemia responses: implications for nanotherapeutics. Yimin Wang, et al. Front Immunol. 2025;16(NA). PMC12336039, F1
Pathway figure: HIF-1Alpha-Mediated Immune Regulation in cGVHD
